# compound 21 [PMID: 34141085]
Type: synthetic organic

Targets:
tankyrase [TNKS] (inhibitor, inhibition; pIC50 8.4; human; PMID 34141085)
tankyrase 2 [TNKS2] (inhibitor, inhibition; pIC50 7.2; human; PMID 34141085)